A drug group

Class
Hormonal agent
DG01986  Estrogen
DG01584  Estrogen receptor agonist

This drug group is Estriol.
KEGG drug group DG00463

Members
D00185  Estriol (JP19/USP)  <JP>
D01986  Estriol tripropionate (JAN)
D01989  Estriol diacetate benzoate (JAN)
D07920  Estriol succinate
D07921  Estriol sodium succinate (BAN)

Comment
ATC code: G03CA04 G03CC06
